NOSTRIN (nitric oxide synthase trafficker)
Signalling relations curated in SPIKE. Organism: Homo sapiens.

- Interacts with: APC (Y2H) [PMID 20936779]